# SUMO1 (small ubiquitin like modifier 1)

Organism: Homo sapiens
Source: PhosphoSitePlus regulatory sites

Modified sites with a known effect (2):
- K39 sumoylation: SEIHFKVkMTTHLKK | domain Rad60-SLD | function: molecular association, regulation | protein binding: DAXX (induced) | PMID 21474068
- T76 phosphorylation: QRIADNHtPKELGME | domain Rad60-SLD | function: sumoylation; protein stabilization | process: cell growth, induced; transcription, induced | note: induces global sumoylation | PMID 25867063

Protein type: Nuclear receptor co-regulator; Ubiquitin-like modifier
UniProt: P63165
